Compound: Pentahydroxyflavanone
KEGG compound C05911
Also called: Dihydrotricetin

Properties
  Formula: C15H12O7
  Exact mass: 304.0583
  Mol weight: 304.25

Reactions
  Naringenin + 2 [Reduced NADPH---hemoprotein reductase] + 2 Oxygen <=> Pentahydroxyflavanone + 2 [Oxidized NADPH---hemoprotein reductase] + 2 H2O (R02443, EC 1.14.14.81)
  Eriodictyol + [Reduced NADPH---hemoprotein reductase] + Oxygen <=> Pentahydroxyflavanone + [Oxidized NADPH---hemoprotein reductase] + H2O (R04902, EC 1.14.14.81)
  Pentahydroxyflavanone + 2-Oxoglutarate + Oxygen <=> Dihydromyricetin + Succinate + CO2 (R05039, EC 1.14.11.9)
  Pentahydroxyflavanone + 2-Oxoglutarate + Oxygen <=> Tricetin + Succinate + CO2 + H2O (R06551, EC 1.14.20.5)

Pathways
  Flavonoid biosynthesis (map00941)
  Biosynthesis of secondary metabolites (map01110)

Classification
  Lipids > PK  Polyketides > PK12 Flavonoids > PK1214 Flavanones
  Secondary metabolites in pathway maps [br08011.html] > Biosynthetic pathways and modules of secondary metabolites

Cross-references
  PubChem: 8199
  LIPIDMAPS: LMPK12140455
